# AP3-BLOC1 complex

Organism: Homo sapiens

## Subunits
AP-3 complex subunit beta-1 (AP3B1, UniProt O00203). Subunit of non-clathrin- and clathrin-associated adaptor protein complex 3 (AP-3) that plays a role in protein sorting in the late-Golgi/trans-Golgi network (TGN) and/or endosomes. The AP complexes mediate both the recruitment of clathrin to membranes and the recognition of sorting signals within the cytosolic tails of transmembrane cargo molecules. AP-3 appears to be involved in the sorting of a subset of transmembrane proteins targeted to lysosomes and lysosome-related organelles. In concert with the BLOC-1 complex, AP-3 is required to target cargos into vesicles assembled at cell bodies for delivery into neurites and nerve terminals.
AP-3 complex subunit beta-2 (AP3B2, UniProt Q13367). Subunit of non-clathrin- and clathrin-associated adaptor protein complex 3 (AP-3) that plays a role in protein sorting in the late-Golgi/trans-Golgi network (TGN) and/or endosomes. The AP complexes mediate both the recruitment of clathrin to membranes and the recognition of sorting signals within the cytosolic tails of transmembrane cargo molecules. AP-3 appears to be involved in the sorting of a subset of transmembrane proteins targeted to lysosomes and lysosome-related organelles. In concert with the BLOC-1 complex, AP-3 is required to target cargos into vesicles assembled at cell bodies for delivery into neurites and nerve terminals.
AP-3 complex subunit delta-1 (AP3D1, UniProt O14617). Part of the AP-3 complex, an adaptor-related complex which is not clathrin-associated. The complex is associated with the Golgi region as well as more peripheral structures. It facilitates the budding of vesicles from the Golgi membrane and may be directly involved in trafficking to lysosomes. In concert with the BLOC-1 complex, AP-3 is required to target cargos into vesicles assembled at cell bodies for delivery into neurites and nerve terminals.
AP-3 complex subunit mu-1 (AP3M1, UniProt Q9Y2T2). Part of the AP-3 complex, an adaptor-related complex which is not clathrin-associated. The complex is associated with the Golgi region as well as more peripheral structures. It facilitates the budding of vesicles from the Golgi membrane and may be directly involved in trafficking to lysosomes. In concert with the BLOC-1 complex, AP-3 is required to target cargos into vesicles assembled at cell bodies for delivery into neurites and nerve terminals.
AP-3 complex subunit mu-2 (AP3M2, UniProt P53677). Part of the AP-3 complex, an adaptor-related complex which is not clathrin-associated. The complex is associated with the Golgi region as well as more peripheral structures. It facilitates the budding of vesicles from the Golgi membrane and may be directly involved in trafficking to lysosomes. In concert with the BLOC-1 complex, AP-3 is required to target cargos into vesicles assembled at cell bodies for delivery into neurites and nerve terminals.
AP-3 complex subunit sigma-1 (AP3S1, UniProt Q92572). Part of the AP-3 complex, an adaptor-related complex which is not clathrin-associated. The complex is associated with the Golgi region as well as more peripheral structures. It facilitates the budding of vesicles from the Golgi membrane and may be directly involved in trafficking to lysosomes. In concert with the BLOC-1 complex, AP-3 is required to target cargos into vesicles assembled at cell bodies for delivery into neurites and nerve terminals.
AP-3 complex subunit sigma-2 (AP3S2, UniProt P59780). Part of the AP-3 complex, an adaptor-related complex which is not clathrin-associated. The complex is associated with the Golgi region as well as more peripheral structures. It facilitates the budding of vesicles from the Golgi membrane and may be directly involved in trafficking to lysosomes. In concert with the BLOC-1 complex, AP-3 is required to target cargos into vesicles assembled at cell bodies for delivery into neurites and nerve terminals.
Biogenesis of lysosome-related organelles complex 1 subunit 1 (BLOC1S1, UniProt P78537). Component of the BLOC-1 complex, a complex that is required for normal biogenesis of lysosome-related organelles (LRO), such as platelet dense granules and melanosomes. In concert with the AP-3 complex, the BLOC-1 complex is required to target membrane protein cargos into vesicles assembled at cell bodies for delivery into neurites and nerve terminals. The BLOC-1 complex, in association with SNARE proteins, is also proposed to be involved in neurite extension. May negatively regulate aerobic respiration through mitochondrial protein lysine-acetylation. May counteract the action of the deacetylase SIRT3 by acetylating and regulating proteins of the mitochondrial respiratory chain including ATP5A1 and NDUFA9.
Biogenesis of lysosome-related organelles complex 1 subunit 2 (BLOC1S2, UniProt Q6QNY1). Component of the BLOC-1 complex, a complex that is required for normal biogenesis of lysosome-related organelles (LRO), such as platelet dense granules and melanosomes. In concert with the AP-3 complex, the BLOC-1 complex is required to target membrane protein cargos into vesicles assembled at cell bodies for delivery into neurites and nerve terminals. The BLOC-1 complex, in association with SNARE proteins, is also proposed to be involved in neurite extension. Plays a role in intracellular vesicle trafficking. May play a role in cell proliferation.
Biogenesis of lysosome-related organelles complex 1 subunit 3 (BLOC1S3, UniProt Q6QNY0). Component of the BLOC-1 complex, a complex that is required for normal biogenesis of lysosome-related organelles (LRO), such as platelet dense granules and melanosomes. In concert with the AP-3 complex, the BLOC-1 complex is required to target membrane protein cargos into vesicles assembled at cell bodies for delivery into neurites and nerve terminals. The BLOC-1 complex, in association with SNARE proteins, is also proposed to be involved in neurite extension. Plays a role in intracellular vesicle trafficking.
Biogenesis of lysosome-related organelles complex 1 subunit 4 (BLOC1S4, UniProt Q9NUP1). Component of the BLOC-1 complex, a complex that is required for normal biogenesis of lysosome-related organelles (LRO), such as platelet dense granules and melanosomes. In concert with the AP-3 complex, the BLOC-1 complex is required to target membrane protein cargos into vesicles assembled at cell bodies for delivery into neurites and nerve terminals. The BLOC-1 complex, in association with SNARE proteins, is also proposed to be involved in neurite extension. Plays a role in intracellular vesicle trafficking.
Dysbindin (DTNBP1, UniProt Q96EV8). Component of the BLOC-1 complex, a complex that is required for normal biogenesis of lysosome-related organelles (LRO), such as platelet dense granules and melanosomes. In concert with the AP-3 complex, the BLOC-1 complex is required to target membrane protein cargos into vesicles assembled at cell bodies for delivery into neurites and nerve terminals. The BLOC-1 complex, in association with SNARE proteins, is also proposed to be involved in neurite extension. Associates with the BLOC-2 complex to facilitate the transport of TYRP1 independent of AP-3 function. Plays a role in synaptic vesicle trafficking and in neurotransmitter release. Plays a role in the regulation of cell surface exposure of DRD2. May play a role in actin cytoskeleton reorganization and neurite outgrowth. May modulate MAPK8 phosphorylation. Appears to promote neuronal transmission and viability through regulating the expression of SNAP25 and SYN1, modulating PI3-kinase-Akt signaling and influencing glutamatergic release. Regulates the expression of SYN1 through binding to its promoter. Modulates prefrontal cortical activity via the dopamine/D2 pathway.
Biogenesis of lysosome-related organelles complex 1 subunit 5 (BLOC1S5, UniProt Q8TDH9). Component of the BLOC-1 complex, a complex that is required for normal biogenesis of lysosome-related organelles (LRO), such as platelet dense granules and melanosomes. In concert with the AP-3 complex, the BLOC-1 complex is required to target membrane protein cargos into vesicles assembled at cell bodies for delivery into neurites and nerve terminals. The BLOC-1 complex, in association with SNARE proteins, is also proposed to be involved in neurite extension. Plays a role in intracellular vesicle trafficking.
Biogenesis of lysosome-related organelles complex 1 subunit 6 (BLOC1S6, UniProt Q9UL45). Component of the BLOC-1 complex, a complex that is required for normal biogenesis of lysosome-related organelles (LRO), such as platelet dense granules and melanosomes. In concert with the AP-3 complex, the BLOC-1 complex is required to target membrane protein cargos into vesicles assembled at cell bodies for delivery into neurites and nerve terminals. The BLOC-1 complex, in association with SNARE proteins, is also proposed to be involved in neurite extension. May play a role in intracellular vesicle trafficking, particularly in the vesicle-docking and fusion process.
SNARE-associated protein Snapin (SNAPIN, UniProt O95295). May modulate a step between vesicle priming, fusion and calcium-dependent neurotransmitter release by potentiating the interaction of synaptotagmins with the SNAREs and the plasma- membrane-associated protein SNAP25. Its phosphorylation state influences exocytotic protein interactions and may regulate synaptic vesicle exocytosis. May also have a role in the mechanisms of SNARE-mediated membrane fusion in non-neuronal cells